Organism: Rhizorhabdus wittichii (strain DSM 6014 / CCUG 31198 / JCM 15750 / NBRC 105917 / EY 4224 / RW1) (Sphingomonas wittichii)

Sub-pathway: (S)-tetrahydrodipicolinate from L-aspartate
Step 3 of 4: 4-hydroxy-tetrahydrodipicolinate synthase, gene dapA (Swit_0517), UniProt A5V3L9, EC 4.3.3.7
  L-aspartate 4-semialdehyde + pyruvate = (2S,4S)-4-hydroxy-2,3,4,5-tetrahydrodipicolinate + H2O + H(+) [RHEA:34171]
  Location: Cytoplasm
  Evidence for the pathway: by sequence model

Sub-pathway: LL-2,6-diaminopimelate from (S)-tetrahydrodipicolinate (succinylase route)
Step 3 of 3: Succinyl-diaminopimelate desuccinylase, gene dapE (Swit_3620), UniProt A5VCF0, EC 3.5.1.18
  N-succinyl-(2S,6S)-2,6-diaminopimelate + H2O = (2S,6S)-2,6-diaminopimelate + succinate [RHEA:22608]
  Cofactors: Zn(2+), Co(2+)
  Evidence for the pathway: by sequence model

Sub-pathway: DL-2,6-diaminopimelate from LL-2,6-diaminopimelate
Step 1 of 1: Diaminopimelate epimerase, gene dapF (Swit_2928), UniProt A5VAG4, EC 5.1.1.7
  (2S,6S)-2,6-diaminopimelate = meso-2,6-diaminopimelate [RHEA:15393]
  Location: Cytoplasm
  Function: Catalyzes the stereoinversion of LL-2,6-diaminopimelate (L,L-DAP) to meso-diaminopimelate (meso-DAP), a precursor of L-lysine and an essential component of the bacterial peptidoglycan.
  Evidence for the pathway: by sequence model

Pathway: L-lysine biosynthesis via DAP pathway (amino-acid biosynthesis) in Rhizorhabdus wittichii (strain DSM 6014 / CCUG 31198 / JCM 15750 / NBRC 105917 / EY 4224 / RW1) (Sphingomonas wittichii).
